Possible Homo sapiens genes, matched automatically to the figure's text: H2AX, ATR, ATM, CDC25A, PLK1

Caption: Role of protein phosphatases in the DNA damage checkpoint deactivation. Once the DNA lesion has been fixed, multiple phosphatases cooperate in the restoration of the phosphorylation state of multiple components of the DNA damage checkpoint pathway, thus stimulating cell cycle reactivation and recovery. PP1, PP4 and WIP1 dephosphorylate γ-H2AX and CHK1/2 to restrain the DNA damage signaling pathway. Wip1 also contributes to checkpoint deactivation by acting over ATM, ATR and p53. PP1 inhibits p53 and stimulates CDC25 activity, thus biasing the DNA damage checkpoint to an inactive state. The reactivation of Greatwall counteracts the PP2A inhibition of PLK1, thus inhibiting WEE1 activity. Green and red indicate active or inactive, respectively.
Paper: Cell Cycle and DNA Repair Regulation in the Damage Response: Protein Phosphatases Take Over the Reins. Adrián Campos, et al. Int J Mol Sci. 2020 Jan;21(2):446. PMC7014277, F3
Pathway figure: Role of protein phosphatases in the DNA damage checkpoint deactivation
